Text mining of the figure suggests these Homo sapiens genes: TRAF3, IRF3, IRAK4, TRAF6, MKKS, TAB3, TAB2, JUN, IL1B, CTNNB1, NLK
Text mining of the figure suggests these Mus musculus genes: Traf3, Irf3, Irak4, Traf6, Mkks, Tab3, Tab2, Jun, Ctnnb1, Nlk

Caption: TLR pathway, NLR pathway and their effects on the WNT/β-catenin signaling. (A) Depiction of TLR-MyD88 independent pathway with terminal IFN-1β secretion. Intracellular PAMP-dsRNA in endosomes is recognized by TLR3, and IKKε/TBK1 are recruited to phosphorylate IRF3 via TRIF and TRAF3. IRF3 is translocated to the nucleus to induce IFN-1β expression. (B) Overview of TLR-MyD88-dependent pathway inducing pro-inflammatory cytokines, such as pro-IL-1β and pro-IL-18. Upon extracellular binding of PAMPs, TLRs recruit MyD88 to cytoplasmic TIR. MyD88 associates with IRAKs, in which IRAK4 phosphorylates IRAK1 and 2 and promotes their association with TRAF6, and this in-turn recruits and activates TAK1. TAK1 then activates the IKK complex. The subsequent IκBα degradation frees NF-κB to translocate to the nucleus for target gene expression. TAK1 can also mediate pro-inflammatory cytokine expression through MKKs/MAPK cascades. (C) Diagram indicating the positive and negative influence of inflammatory pathways on WNT signaling. TLRs/MyD88 inhibits the binding of WNT ligands to the LRP5/6 Fz receptor complex. Phosphorylated TAK1 activates NLK, which separates β-catenin/TCF-LEF from DNA. In addition, activated NLR could also inhibit WNT through the same TAK1/NLK pathway following RIP2 attachment and phosphorylation. Positively, the combination of MyD88 triggers the anti-inflammatory pathway achieved through PI3K/Akt activation. Akt enhances β-catenin level and expression of WNT target genes. Alternatively, activated NLRs interact with WNT receptors via LYPD6. (D) NLR pathway including the canonical/noncanonical inflammasome pathway. Following extracellular PAMP recognition by NLRs, ASC directly attaches to NLRs via the PYD domain and pro-caspase-1 via CARD. Inflammasomes self-assemble, leading to the cleavage of caspase-1. The activated caspase-1 catalyzes pro-IL-1β and pro-IL-18 into functional IL-1β and IL-18. K+ ion channels on the inflammatory cell surface are activated by active caspase-1, which results in pore formation in the cell membrane. In the noncanonical pathway, caspase-11 activation can directly enhance IL-1β and IL-18 release and promote the caspase-1 pathway.
Paper: Regulation of pathophysiological and tissue regenerative functions of MSCs mediated via the WNT signaling pathway. Qingtao Zhang, et al. Mol Med Rep. 2021 Sep;24(3):648. PMC8299209, F3
Pathway figure: Pathophysiological and tissue regenerative functions of MSCs mediated via the WNT signaling pathway
